Pathway: UMP biosynthesis via de novo pathway
Organism: Shewanella sp. (strain ANA-3)

Class: Pyrimidine metabolism

Sub-pathway: (S)-dihydroorotate from bicarbonate
Step 3 of 3: Dihydroorotase, gene pyrC (Shewana3_3263), UniProt A0L0B8, EC 3.5.2.3
  (S)-dihydroorotate + H2O = N-carbamoyl-L-aspartate + H(+) [RHEA:24296]
  Cofactors: Zn(2+)
  Evidence for the pathway: by sequence model

Sub-pathway: orotate from (S)-dihydroorotate (quinone route)
Step 1 of 1: Dihydroorotate dehydrogenase (quinone), gene pyrD (Shewana3_1786), UniProt A0KW50, EC 1.3.5.2
  (S)-dihydroorotate + a quinone = orotate + a quinol [RHEA:30187]
  Cofactors: FMN
  Location: Cell membrane; Peripheral membrane protein
  Evidence for the pathway: by sequence model
